iLB1027_lipid: Fatty acid biosynthesis: Long chain omega-3 synthesis (part 2 of 2)
Organism: Phaeodactylum tricornutum CCAP 1055/1
132 reactions and 17 genes.

69. 2-lysophosphatidylcholine O-acyl transferase (20:5(5Z,8Z,11Z,14Z,17Z)/20:3(8Z,11Z,14Z))
   1-20:5(5Z,8Z,11Z,14Z,17Z)-2-lysophosphatidylcholine + Dihomo-gamma-linolenyl coenzyme A => CoA + Phosphatidylcholine(20:5(5Z,8Z,11Z,14Z,17Z)/20:3(8Z,11Z,14Z))  (cytosol)
   Genes: PHATRDRAFT_20460

70. Omega-3 desaturase (20:5(5Z,8Z,11Z,14Z,17Z)/20:4(8Z,11Z,14Z,17Z))(PC sn-2)
   2 Ferricytochrome b5 + 2 NADH + O2 + Phosphatidylcholine(20:5(5Z,8Z,11Z,14Z,17Z)/20:3(8Z,11Z,14Z)) => 2 Ferrocytochrome b5 + 2 H2O + 2 NAD+ + Phosphatidylcholine(20:5(5Z,8Z,11Z,14Z,17Z)/20:4(8Z,11Z,14Z,17Z))  (cytosol)
   Genes: PTD15 [PHATRDRAFT_41570]

71. 2-lysophosphatidylcholine O-acyl transferase (20:5(5Z,8Z,11Z,14Z,17Z)/22:5(7Z,10Z,13Z,16Z,19Z))
   1-20:5(5Z,8Z,11Z,14Z,17Z)-2-lysophosphatidylcholine + (7Z,10Z,13Z,16Z,19Z)-docosapentaenoyl-CoA => CoA + Phosphatidylcholine(20:5(5Z,8Z,11Z,14Z,17Z)/22:5(7Z,10Z,13Z,16Z,19Z))  (cytosol)
   Genes: PHATRDRAFT_20460

72. Delta 4 desaturase (20:5(5Z,8Z,11Z,14Z,17Z)/22:6(4Z,7Z,10Z,13Z,16Z,19Z))(PC sn-2)
   2 Ferricytochrome b5 + 2 NADH + O2 + Phosphatidylcholine(20:5(5Z,8Z,11Z,14Z,17Z)/22:5(7Z,10Z,13Z,16Z,19Z)) => 2 Ferrocytochrome b5 + 2 H2O + 2 NAD+ + Phosphatidylcholine(20:5(5Z,8Z,11Z,14Z,17Z)/22:6(4Z,7Z,10Z,13Z,16Z,19Z))  (cytosol)
   Genes: PHATRDRAFT_22510

73. Phospholipase A2 (20:5(5Z,8Z,11Z,14Z,17Z)/18:3(6Z,9Z,12Z)) (phosphatidylcholine)
   H2O + Phosphatidylcholine(20:5(5Z,8Z,11Z,14Z,17Z)/18:3(6Z,9Z,12Z)) => 1-20:5(5Z,8Z,11Z,14Z,17Z)-2-lysophosphatidylcholine + H+ + Gamma-linolenic acid  (cytosol)
   Genes: PHATRDRAFT_45518 or PHATRDRAFT_46570 or PHATRDRAFT_49142

74. Omega-3 desaturase (20:5(5Z,8Z,11Z,14Z,17Z)/18:3(9Z,12Z,15Z))(PC sn-2)
   2 Ferricytochrome b5 + 2 NADH + O2 + Phosphatidylcholine(20:5(5Z,8Z,11Z,14Z,17Z)/18:2(9Z,12Z)) => 2 Ferrocytochrome b5 + 2 H2O + 2 NAD+ + Phosphatidylcholine(20:5(5Z,8Z,11Z,14Z,17Z)/18:3(9Z,12Z,15Z))  (cytosol)
   Genes: PTD15 [PHATRDRAFT_41570]

75. Delta-6 desaturase (20:5(5Z,8Z,11Z,14Z,17Z)/18:4(6Z,9Z,12Z,15Z))(PC sn-2)
   2 Ferricytochrome b5 + 2 NADH + O2 + Phosphatidylcholine(20:5(5Z,8Z,11Z,14Z,17Z)/18:3(9Z,12Z,15Z)) => 2 Ferrocytochrome b5 + 2 H2O + 2 NAD+ + Phosphatidylcholine(20:5(5Z,8Z,11Z,14Z,17Z)/18:4(6Z,9Z,12Z,15Z))  (cytosol)
   Genes: PTD6 [PHATRDRAFT_29488]

76. Omega-6 desaturase (22:6(4Z,7Z,10Z,13Z,16Z,19Z)/18:2(9Z,12Z)) (PC sn-2)
   2 Ferricytochrome b5 + 2 NADH + O2 + Phosphatidylcholine(22:6(4Z,7Z,10Z,13Z,16Z,19Z)/18:1(9Z)) => 2 Ferrocytochrome b5 + 2 H2O + 2 NAD+ + Phosphatidylcholine(22:6(4Z,7Z,10Z,13Z,16Z,19Z)/18:2(9Z,12Z))  (cytosol)
   Genes: PHATRDRAFT_25769

77. Delta-6 desaturase (22:6(4Z,7Z,10Z,13Z,16Z,19Z)/18:3(6Z,9Z,12Z))(PC sn-2)
   2 Ferricytochrome b5 + 2 NADH + O2 + Phosphatidylcholine(22:6(4Z,7Z,10Z,13Z,16Z,19Z)/18:2(9Z,12Z)) => 2 Ferrocytochrome b5 + 2 H2O + 2 NAD+ + Phosphatidylcholine(22:6(4Z,7Z,10Z,13Z,16Z,19Z)/18:3(6Z,9Z,12Z))  (cytosol)
   Genes: PTD6 [PHATRDRAFT_29488]

78. Omega-3 desaturase (22:6(4Z,7Z,10Z,13Z,16Z,19Z)/18:4(6Z,9Z,12Z,15Z))(PC sn-2)
   2 Ferricytochrome b5 + 2 NADH + O2 + Phosphatidylcholine(22:6(4Z,7Z,10Z,13Z,16Z,19Z)/18:3(6Z,9Z,12Z)) => 2 Ferrocytochrome b5 + 2 H2O + 2 NAD+ + Phosphatidylcholine(22:6(4Z,7Z,10Z,13Z,16Z,19Z)/18:4(6Z,9Z,12Z,15Z))  (cytosol)
   Genes: PTD15 [PHATRDRAFT_41570]

79. Phospholipase A2 (22:6(4Z,7Z,10Z,13Z,16Z,19Z)/18:4(6Z,9Z,12Z,15Z)) (phosphatidylcholine)
   H2O + Phosphatidylcholine(22:6(4Z,7Z,10Z,13Z,16Z,19Z)/18:4(6Z,9Z,12Z,15Z)) => 1-22:6(4Z,7Z,10Z,13Z,16Z,19Z)-2-lysophosphatidylcholine + H+ + Stearidonic acid C18:4, n-3  (cytosol)
   Genes: PHATRDRAFT_45518 or PHATRDRAFT_46570 or PHATRDRAFT_49142 or PHATRDRAFT_54974

80. 2-lysophosphatidylcholine O-acyl transferase (22:6(4Z,7Z,10Z,13Z,16Z,19Z)/20:3(8Z,11Z,14Z))
   1-22:6(4Z,7Z,10Z,13Z,16Z,19Z)-2-lysophosphatidylcholine + Dihomo-gamma-linolenyl coenzyme A => CoA + Phosphatidylcholine(22:6(4Z,7Z,10Z,13Z,16Z,19Z)/20:3(8Z,11Z,14Z))  (cytosol)
   Genes: PHATRDRAFT_20460

81. Omega-3 desaturase (22:6(4Z,7Z,10Z,13Z,16Z,19Z)/20:4(8Z,11Z,14Z,17Z))(PC sn-2)
   2 Ferricytochrome b5 + 2 NADH + O2 + Phosphatidylcholine(22:6(4Z,7Z,10Z,13Z,16Z,19Z)/20:3(8Z,11Z,14Z)) => 2 Ferrocytochrome b5 + 2 H2O + 2 NAD+ + Phosphatidylcholine(22:6(4Z,7Z,10Z,13Z,16Z,19Z)/20:4(8Z,11Z,14Z,17Z))  (cytosol)
   Genes: PTD15 [PHATRDRAFT_41570]

82. 2-lysophosphatidylcholine O-acyl transferase (22:6(4Z,7Z,10Z,13Z,16Z,19Z)/22:5(7Z,10Z,13Z,16Z,19Z))
   1-22:6(4Z,7Z,10Z,13Z,16Z,19Z)-2-lysophosphatidylcholine + (7Z,10Z,13Z,16Z,19Z)-docosapentaenoyl-CoA => CoA + Phosphatidylcholine(22:6(4Z,7Z,10Z,13Z,16Z,19Z)/22:5(7Z,10Z,13Z,16Z,19Z))  (cytosol)
   Genes: PHATRDRAFT_20460

83. Delta 4 desaturase (22:6(4Z,7Z,10Z,13Z,16Z,19Z)/22:6(4Z,7Z,10Z,13Z,16Z,19Z))(PC sn-2)
   2 Ferricytochrome b5 + 2 NADH + O2 + Phosphatidylcholine(22:6(4Z,7Z,10Z,13Z,16Z,19Z)/22:5(7Z,10Z,13Z,16Z,19Z)) => 2 Ferrocytochrome b5 + 2 H2O + 2 NAD+ + Phosphatidylcholine(22:6(4Z,7Z,10Z,13Z,16Z,19Z)/22:6(4Z,7Z,10Z,13Z,16Z,19Z))  (cytosol)
   Genes: PHATRDRAFT_22510

84. Phospholipase A2 (22:6(4Z,7Z,10Z,13Z,16Z,19Z)/18:3(6Z,9Z,12Z)) (phosphatidylcholine)
   H2O + Phosphatidylcholine(22:6(4Z,7Z,10Z,13Z,16Z,19Z)/18:3(6Z,9Z,12Z)) => 1-22:6(4Z,7Z,10Z,13Z,16Z,19Z)-2-lysophosphatidylcholine + H+ + Gamma-linolenic acid  (cytosol)
   Genes: PHATRDRAFT_45518 or PHATRDRAFT_46570 or PHATRDRAFT_49142

85. Omega-3 desaturase (22:6(4Z,7Z,10Z,13Z,16Z,19Z)/18:3(9Z,12Z,15Z))(PC sn-2)
   2 Ferricytochrome b5 + 2 NADH + O2 + Phosphatidylcholine(22:6(4Z,7Z,10Z,13Z,16Z,19Z)/18:2(9Z,12Z)) => 2 Ferrocytochrome b5 + 2 H2O + 2 NAD+ + Phosphatidylcholine(22:6(4Z,7Z,10Z,13Z,16Z,19Z)/18:3(9Z,12Z,15Z))  (cytosol)
   Genes: PTD15 [PHATRDRAFT_41570]

86. Delta-6 desaturase (22:6(4Z,7Z,10Z,13Z,16Z,19Z)/18:4(6Z,9Z,12Z,15Z))(PC sn-2)
   2 Ferricytochrome b5 + 2 NADH + O2 + Phosphatidylcholine(22:6(4Z,7Z,10Z,13Z,16Z,19Z)/18:3(9Z,12Z,15Z)) => 2 Ferrocytochrome b5 + 2 H2O + 2 NAD+ + Phosphatidylcholine(22:6(4Z,7Z,10Z,13Z,16Z,19Z)/18:4(6Z,9Z,12Z,15Z))  (cytosol)
   Genes: PTD6 [PHATRDRAFT_29488]

87. Delta-6 desaturase (14:0/18:3(6Z,9Z,12Z))(PC sn-2)
   2 Ferricytochrome b5 + 2 NADH + O2 + Phosphatidylcholine(14:0/18:2(9Z,12Z)) => 2 Ferrocytochrome b5 + 2 H2O + 2 NAD+ + Phosphatidylcholine(14:0/18:3(6Z,9Z,12Z))  (cytosol)
   Genes: PTD6 [PHATRDRAFT_29488]

88. Omega-3 desaturase (14:0/18:4(6Z,9Z,12Z,15Z))(PC sn-2)
   2 Ferricytochrome b5 + 2 NADH + O2 + Phosphatidylcholine(14:0/18:3(6Z,9Z,12Z)) => 2 Ferrocytochrome b5 + 2 H2O + 2 NAD+ + Phosphatidylcholine(14:0/18:4(6Z,9Z,12Z,15Z))  (cytosol)
   Genes: PTD15 [PHATRDRAFT_41570]

89. Phospholipase A2 (14:0/18:4(6Z,9Z,12Z,15Z)) (phosphatidylcholine)
   H2O + Phosphatidylcholine(14:0/18:4(6Z,9Z,12Z,15Z)) => 1-14:0-2-lysophosphatidylcholine + H+ + Stearidonic acid C18:4, n-3  (cytosol)
   Genes: PHATRDRAFT_45518 or PHATRDRAFT_46570 or PHATRDRAFT_49142 or PHATRDRAFT_54974

90. 2-lysophosphatidylcholine O-acyl transferase (14:0/22:5(7Z,10Z,13Z,16Z,19Z))
   1-14:0-2-lysophosphatidylcholine + (7Z,10Z,13Z,16Z,19Z)-docosapentaenoyl-CoA => CoA + Phosphatidylcholine(14:0/22:5(7Z,10Z,13Z,16Z,19Z))  (cytosol)
   Genes: PHATRDRAFT_20460

91. Delta 4 desaturase (14:0/22:6(4Z,7Z,10Z,13Z,16Z,19Z))(PC sn-2)
   2 Ferricytochrome b5 + 2 NADH + O2 + Phosphatidylcholine(14:0/22:5(7Z,10Z,13Z,16Z,19Z)) => 2 Ferrocytochrome b5 + 2 H2O + 2 NAD+ + Phosphatidylcholine(14:0/22:6(4Z,7Z,10Z,13Z,16Z,19Z))  (cytosol)
   Genes: PHATRDRAFT_22510

92. Phospholipase A2 (14:0/18:3(6Z,9Z,12Z)) (phosphatidylcholine)
   H2O + Phosphatidylcholine(14:0/18:3(6Z,9Z,12Z)) => 1-14:0-2-lysophosphatidylcholine + H+ + Gamma-linolenic acid  (cytosol)
   Genes: PHATRDRAFT_45518 or PHATRDRAFT_46570 or PHATRDRAFT_49142

93. Delta-6 desaturase (16:0/18:3(6Z,9Z,12Z))(PC sn-2)
   2 Ferricytochrome b5 + 2 NADH + O2 + Phosphatidylcholine(16:0/18:2(9Z,12Z)) => 2 Ferrocytochrome b5 + 2 H2O + 2 NAD+ + Phosphatidylcholine(16:0/18:3(6Z,9Z,12Z))  (cytosol)
   Genes: PTD6 [PHATRDRAFT_29488]

94. Omega-3 desaturase (16:0/18:4(6Z,9Z,12Z,15Z))(PC sn-2)
   2 Ferricytochrome b5 + 2 NADH + O2 + Phosphatidylcholine(16:0/18:3(6Z,9Z,12Z)) => 2 Ferrocytochrome b5 + 2 H2O + 2 NAD+ + Phosphatidylcholine(16:0/18:4(6Z,9Z,12Z,15Z))  (cytosol)
   Genes: PTD15 [PHATRDRAFT_41570]

95. Phospholipase A2 (16:0/18:4(6Z,9Z,12Z,15Z)) (phosphatidylcholine)
   H2O + Phosphatidylcholine(16:0/18:4(6Z,9Z,12Z,15Z)) => 1-16:0-2-lysophosphatidylcholine + H+ + Stearidonic acid C18:4, n-3  (cytosol)
   Genes: PHATRDRAFT_45518 or PHATRDRAFT_46570 or PHATRDRAFT_49142 or PHATRDRAFT_54974

96. 2-lysophosphatidylcholine O-acyl transferase (16:0/20:3(8Z,11Z,14Z))
   1-16:0-2-lysophosphatidylcholine + Dihomo-gamma-linolenyl coenzyme A => CoA + Phosphatidylcholine(16:0/20:3(8Z,11Z,14Z))  (cytosol)
   Genes: PHATRDRAFT_20460

97. Omega-3 desaturase (16:0/20:4(8Z,11Z,14Z,17Z))(PC sn-2)
   2 Ferricytochrome b5 + 2 NADH + O2 + Phosphatidylcholine(16:0/20:3(8Z,11Z,14Z)) => 2 Ferrocytochrome b5 + 2 H2O + 2 NAD+ + Phosphatidylcholine(16:0/20:4(8Z,11Z,14Z,17Z))  (cytosol)
   Genes: PTD15 [PHATRDRAFT_41570]

98. 2-lysophosphatidylcholine O-acyl transferase (16:0/22:5(7Z,10Z,13Z,16Z,19Z))
   1-16:0-2-lysophosphatidylcholine + (7Z,10Z,13Z,16Z,19Z)-docosapentaenoyl-CoA => CoA + Phosphatidylcholine(16:0/22:5(7Z,10Z,13Z,16Z,19Z))  (cytosol)
   Genes: PHATRDRAFT_20460

99. Delta 4 desaturase (16:0/22:6(4Z,7Z,10Z,13Z,16Z,19Z))(PC sn-2)
   2 Ferricytochrome b5 + 2 NADH + O2 + Phosphatidylcholine(16:0/22:5(7Z,10Z,13Z,16Z,19Z)) => 2 Ferrocytochrome b5 + 2 H2O + 2 NAD+ + Phosphatidylcholine(16:0/22:6(4Z,7Z,10Z,13Z,16Z,19Z))  (cytosol)
   Genes: PHATRDRAFT_22510

100. Phospholipase A2 (16:0/18:3(6Z,9Z,12Z)) (phosphatidylcholine)
   H2O + Phosphatidylcholine(16:0/18:3(6Z,9Z,12Z)) => 1-16:0-2-lysophosphatidylcholine + H+ + Gamma-linolenic acid  (cytosol)
   Genes: PHATRDRAFT_45518 or PHATRDRAFT_46570 or PHATRDRAFT_49142

101. Delta-6 desaturase (16:1(9Z)/18:3(6Z,9Z,12Z))(PC sn-2)
   2 Ferricytochrome b5 + 2 NADH + O2 + Phosphatidylcholine(16:1(9Z)/18:2(9Z,12Z)) => 2 Ferrocytochrome b5 + 2 H2O + 2 NAD+ + Phosphatidylcholine(16:1(9Z)/18:3(6Z,9Z,12Z))  (cytosol)
   Genes: PTD6 [PHATRDRAFT_29488]

102. Omega-3 desaturase (16:1(9Z)/18:4(6Z,9Z,12Z,15Z))(PC sn-2)
   2 Ferricytochrome b5 + 2 NADH + O2 + Phosphatidylcholine(16:1(9Z)/18:3(6Z,9Z,12Z)) => 2 Ferrocytochrome b5 + 2 H2O + 2 NAD+ + Phosphatidylcholine(16:1(9Z)/18:4(6Z,9Z,12Z,15Z))  (cytosol)
   Genes: PTD15 [PHATRDRAFT_41570]

103. Phospholipase A2 (16:1(9Z)/18:4(6Z,9Z,12Z,15Z)) (phosphatidylcholine)
   H2O + Phosphatidylcholine(16:1(9Z)/18:4(6Z,9Z,12Z,15Z)) => 1-16:1(9Z)-2-lysophosphatidylcholine + H+ + Stearidonic acid C18:4, n-3  (cytosol)
   Genes: PHATRDRAFT_45518 or PHATRDRAFT_46570 or PHATRDRAFT_49142 or PHATRDRAFT_54974

104. 2-lysophosphatidylcholine O-acyl transferase (16:1(9Z)/20:3(8Z,11Z,14Z))
   1-16:1(9Z)-2-lysophosphatidylcholine + Dihomo-gamma-linolenyl coenzyme A => CoA + Phosphatidylcholine(16:1(9Z)/20:3(8Z,11Z,14Z))  (cytosol)
   Genes: PHATRDRAFT_20460

105. Omega-3 desaturase (16:1(9Z)/20:4(8Z,11Z,14Z,17Z))(PC sn-2)
   2 Ferricytochrome b5 + 2 NADH + O2 + Phosphatidylcholine(16:1(9Z)/20:3(8Z,11Z,14Z)) => 2 Ferrocytochrome b5 + 2 H2O + 2 NAD+ + Phosphatidylcholine(16:1(9Z)/20:4(8Z,11Z,14Z,17Z))  (cytosol)
   Genes: PTD15 [PHATRDRAFT_41570]

106. 2-lysophosphatidylcholine O-acyl transferase (16:1(9Z)/22:5(7Z,10Z,13Z,16Z,19Z))
   1-16:1(9Z)-2-lysophosphatidylcholine + (7Z,10Z,13Z,16Z,19Z)-docosapentaenoyl-CoA => CoA + Phosphatidylcholine(16:1(9Z)/22:5(7Z,10Z,13Z,16Z,19Z))  (cytosol)
   Genes: PHATRDRAFT_20460

107. Delta 4 desaturase (16:1(9Z)/22:6(4Z,7Z,10Z,13Z,16Z,19Z))(PC sn-2)
   2 Ferricytochrome b5 + 2 NADH + O2 + Phosphatidylcholine(16:1(9Z)/22:5(7Z,10Z,13Z,16Z,19Z)) => 2 Ferrocytochrome b5 + 2 H2O + 2 NAD+ + Phosphatidylcholine(16:1(9Z)/22:6(4Z,7Z,10Z,13Z,16Z,19Z))  (cytosol)
   Genes: PHATRDRAFT_22510

108. Phospholipase A2 (16:1(9Z)/18:3(6Z,9Z,12Z)) (phosphatidylcholine)
   H2O + Phosphatidylcholine(16:1(9Z)/18:3(6Z,9Z,12Z)) => 1-16:1(9Z)-2-lysophosphatidylcholine + H+ + Gamma-linolenic acid  (cytosol)
   Genes: PHATRDRAFT_45518 or PHATRDRAFT_46570 or PHATRDRAFT_49142

109. Delta-6 desaturase (18:0/18:3(6Z,9Z,12Z))(PC sn-2)
   2 Ferricytochrome b5 + 2 NADH + O2 + Phosphatidylcholine(18:0/18:2(9Z,12Z)) => 2 Ferrocytochrome b5 + 2 H2O + 2 NAD+ + Phosphatidylcholine(18:0/18:3(6Z,9Z,12Z))  (cytosol)
   Genes: PTD6 [PHATRDRAFT_29488]

110. Phospholipase A2 (18:0/18:3(6Z,9Z,12Z)) (phosphatidylcholine)
   H2O + Phosphatidylcholine(18:0/18:3(6Z,9Z,12Z)) => 1-18:0-2-lysophosphatidylcholine + H+ + Gamma-linolenic acid  (cytosol)
   Genes: PHATRDRAFT_45518 or PHATRDRAFT_46570 or PHATRDRAFT_49142

111. 2-lysophosphatidylcholine O-acyl transferase (18:0/20:3(8Z,11Z,14Z))
   1-18:0-2-lysophosphatidylcholine + Dihomo-gamma-linolenyl coenzyme A => CoA + Phosphatidylcholine(18:0/20:3(8Z,11Z,14Z))  (cytosol)
   Genes: PHATRDRAFT_20460

112. Omega-3 desaturase (18:0/20:4(8Z,11Z,14Z,17Z))(PC sn-2)
   2 Ferricytochrome b5 + 2 NADH + O2 + Phosphatidylcholine(18:0/20:3(8Z,11Z,14Z)) => 2 Ferrocytochrome b5 + 2 H2O + 2 NAD+ + Phosphatidylcholine(18:0/20:4(8Z,11Z,14Z,17Z))  (cytosol)
   Genes: PTD15 [PHATRDRAFT_41570]

113. 2-lysophosphatidylcholine O-acyl transferase (18:0/22:5(7Z,10Z,13Z,16Z,19Z))
   1-18:0-2-lysophosphatidylcholine + (7Z,10Z,13Z,16Z,19Z)-docosapentaenoyl-CoA => CoA + Phosphatidylcholine(18:0/22:5(7Z,10Z,13Z,16Z,19Z))  (cytosol)
   Genes: PHATRDRAFT_20460

114. Delta 4 desaturase (18:0/22:6(4Z,7Z,10Z,13Z,16Z,19Z))(PC sn-2)
   2 Ferricytochrome b5 + 2 NADH + O2 + Phosphatidylcholine(18:0/22:5(7Z,10Z,13Z,16Z,19Z)) => 2 Ferrocytochrome b5 + 2 H2O + 2 NAD+ + Phosphatidylcholine(18:0/22:6(4Z,7Z,10Z,13Z,16Z,19Z))  (cytosol)
   Genes: PHATRDRAFT_22510

115. Omega-3 desaturase (14:0/18:3(9Z,12Z,15Z))(PC sn-2)
   2 Ferricytochrome b5 + 2 NADH + O2 + Phosphatidylcholine(14:0/18:2(9Z,12Z)) => 2 Ferrocytochrome b5 + 2 H2O + 2 NAD+ + Phosphatidylcholine(14:0/18:3(9Z,12Z,15Z))  (cytosol)
   Genes: PTD15 [PHATRDRAFT_41570]

116. Delta-6 desaturase (14:0/18:4(6Z,9Z,12Z,15Z))(PC sn-2)
   2 Ferricytochrome b5 + 2 NADH + O2 + Phosphatidylcholine(14:0/18:3(9Z,12Z,15Z)) => 2 Ferrocytochrome b5 + 2 H2O + 2 NAD+ + Phosphatidylcholine(14:0/18:4(6Z,9Z,12Z,15Z))  (cytosol)
   Genes: PTD6 [PHATRDRAFT_29488]

117. Omega-3 desaturase (16:0/18:3(9Z,12Z,15Z))(PC sn-2)
   2 Ferricytochrome b5 + 2 NADH + O2 + Phosphatidylcholine(16:0/18:2(9Z,12Z)) => 2 Ferrocytochrome b5 + 2 H2O + 2 NAD+ + Phosphatidylcholine(16:0/18:3(9Z,12Z,15Z))  (cytosol)
   Genes: PTD15 [PHATRDRAFT_41570]

118. Delta-6 desaturase (16:0/18:4(6Z,9Z,12Z,15Z))(PC sn-2)
   2 Ferricytochrome b5 + 2 NADH + O2 + Phosphatidylcholine(16:0/18:3(9Z,12Z,15Z)) => 2 Ferrocytochrome b5 + 2 H2O + 2 NAD+ + Phosphatidylcholine(16:0/18:4(6Z,9Z,12Z,15Z))  (cytosol)
   Genes: PTD6 [PHATRDRAFT_29488]

119. Omega-3 desaturase (16:1(9Z)/18:3(9Z,12Z,15Z))(PC sn-2)
   2 Ferricytochrome b5 + 2 NADH + O2 + Phosphatidylcholine(16:1(9Z)/18:2(9Z,12Z)) => 2 Ferrocytochrome b5 + 2 H2O + 2 NAD+ + Phosphatidylcholine(16:1(9Z)/18:3(9Z,12Z,15Z))  (cytosol)
   Genes: PTD15 [PHATRDRAFT_41570]

120. Delta-6 desaturase (16:1(9Z)/18:4(6Z,9Z,12Z,15Z))(PC sn-2)
   2 Ferricytochrome b5 + 2 NADH + O2 + Phosphatidylcholine(16:1(9Z)/18:3(9Z,12Z,15Z)) => 2 Ferrocytochrome b5 + 2 H2O + 2 NAD+ + Phosphatidylcholine(16:1(9Z)/18:4(6Z,9Z,12Z,15Z))  (cytosol)
   Genes: PTD6 [PHATRDRAFT_29488]

121. Omega-3 desaturase (18:0/18:3(9Z,12Z,15Z))(PC sn-2)
   2 Ferricytochrome b5 + 2 NADH + O2 + Phosphatidylcholine(18:0/18:2(9Z,12Z)) => 2 Ferrocytochrome b5 + 2 H2O + 2 NAD+ + Phosphatidylcholine(18:0/18:3(9Z,12Z,15Z))  (cytosol)
   Genes: PTD15 [PHATRDRAFT_41570]

122. Delta-6 desaturase (18:0/18:4(6Z,9Z,12Z,15Z))(PC sn-2)
   2 Ferricytochrome b5 + 2 NADH + O2 + Phosphatidylcholine(18:0/18:3(9Z,12Z,15Z)) => 2 Ferrocytochrome b5 + 2 H2O + 2 NAD+ + Phosphatidylcholine(18:0/18:4(6Z,9Z,12Z,15Z))  (cytosol)
   Genes: PTD6 [PHATRDRAFT_29488]

123. Phospholipase A2 (18:0/18:4(6Z,9Z,12Z,15Z)) (phosphatidylcholine)
   H2O + Phosphatidylcholine(18:0/18:4(6Z,9Z,12Z,15Z)) => 1-18:0-2-lysophosphatidylcholine + H+ + Stearidonic acid C18:4, n-3  (cytosol)
   Genes: PHATRDRAFT_45518 or PHATRDRAFT_46570 or PHATRDRAFT_49142 or PHATRDRAFT_54974

124. Delta 5 elongase (docosapentanoic acid forming)
   3 H+ + Malonyl CoA + 2 NADPH + Timnodonyl coenzyme A => CO2 + CoA + (7Z,10Z,13Z,16Z,19Z)-docosapentaenoyl-CoA + H2O + 2 NADP+  (cytosol)
   Genes: ELO5b [PHATRDRAFT_34485] or PHATRDRAFT_9255

125. Omega-3 desaturase (14:0/20:5(5Z,8Z,11Z,14Z,17Z))(PC sn-2)
   2 Ferricytochrome b5 + 2 NADH + O2 + Phosphatidylcholine(14:0/20:4(5Z,8Z,11Z,14Z)) => 2 Ferrocytochrome b5 + 2 H2O + 2 NAD+ + Phosphatidylcholine(14:0/20:5(5Z,8Z,11Z,14Z,17Z))  (cytosol)
   Genes: PTD15 [PHATRDRAFT_41570]

126. Omega-3 desaturase (16:0/20:5(5Z,8Z,11Z,14Z,17Z))(PC sn-2)
   2 Ferricytochrome b5 + 2 NADH + O2 + Phosphatidylcholine(16:0/20:4(5Z,8Z,11Z,14Z)) => 2 Ferrocytochrome b5 + 2 H2O + 2 NAD+ + Phosphatidylcholine(16:0/20:5(5Z,8Z,11Z,14Z,17Z))  (cytosol)
   Genes: PTD15 [PHATRDRAFT_41570]

127. Omega-3 desaturase (16:1(9Z)/20:5(5Z,8Z,11Z,14Z,17Z))(PC sn-2)
   2 Ferricytochrome b5 + 2 NADH + O2 + Phosphatidylcholine(16:1(9Z)/20:4(5Z,8Z,11Z,14Z)) => 2 Ferrocytochrome b5 + 2 H2O + 2 NAD+ + Phosphatidylcholine(16:1(9Z)/20:5(5Z,8Z,11Z,14Z,17Z))  (cytosol)
   Genes: PTD15 [PHATRDRAFT_41570]

128. Omega-3 desaturase (18:0/20:5(5Z,8Z,11Z,14Z,17Z))(PC sn-2)
   2 Ferricytochrome b5 + 2 NADH + O2 + Phosphatidylcholine(18:0/20:4(5Z,8Z,11Z,14Z)) => 2 Ferrocytochrome b5 + 2 H2O + 2 NAD+ + Phosphatidylcholine(18:0/20:5(5Z,8Z,11Z,14Z,17Z))  (cytosol)
   Genes: PTD15 [PHATRDRAFT_41570]

129. Omega-3 desaturase (18:2(9Z,12Z)/20:5(5Z,8Z,11Z,14Z,17Z))(PC sn-2)
   2 Ferricytochrome b5 + 2 NADH + O2 + Phosphatidylcholine(18:2(9Z,12Z)/20:4(5Z,8Z,11Z,14Z)) => 2 Ferrocytochrome b5 + 2 H2O + 2 NAD+ + Phosphatidylcholine(18:2(9Z,12Z)/20:5(5Z,8Z,11Z,14Z,17Z))  (cytosol)
   Genes: PTD15 [PHATRDRAFT_41570]

130. Omega-3 desaturase (18:1(9Z)/20:5(5Z,8Z,11Z,14Z,17Z))(PC sn-2)
   2 Ferricytochrome b5 + 2 NADH + O2 + Phosphatidylcholine(18:1(9Z)/20:4(5Z,8Z,11Z,14Z)) => 2 Ferrocytochrome b5 + 2 H2O + 2 NAD+ + Phosphatidylcholine(18:1(9Z)/20:5(5Z,8Z,11Z,14Z,17Z))  (cytosol)
   Genes: PTD15 [PHATRDRAFT_41570]

131. Omega-3 desaturase (20:5(5Z,8Z,11Z,14Z,17Z)/20:5(5Z,8Z,11Z,14Z,17Z))(PC sn-2)
   2 Ferricytochrome b5 + 2 NADH + O2 + Phosphatidylcholine(20:5(5Z,8Z,11Z,14Z,17Z)/20:4(5Z,8Z,11Z,14Z)) => 2 Ferrocytochrome b5 + 2 H2O + 2 NAD+ + Phosphatidylcholine(20:5(5Z,8Z,11Z,14Z,17Z)/20:5(5Z,8Z,11Z,14Z,17Z))  (cytosol)
   Genes: PTD15 [PHATRDRAFT_41570]

132. Omega-3 desaturase (22:6(4Z,7Z,10Z,13Z,16Z,19Z)/20:5(5Z,8Z,11Z,14Z,17Z))(PC sn-2)
   2 Ferricytochrome b5 + 2 NADH + O2 + Phosphatidylcholine(22:6(4Z,7Z,10Z,13Z,16Z,19Z)/20:4(5Z,8Z,11Z,14Z)) => 2 Ferrocytochrome b5 + 2 H2O + 2 NAD+ + Phosphatidylcholine(22:6(4Z,7Z,10Z,13Z,16Z,19Z)/20:5(5Z,8Z,11Z,14Z,17Z))  (cytosol)
   Genes: PTD15 [PHATRDRAFT_41570]